# MICOS complex subunit MIC26
KEGG ortholog K17786
Symbol: MIC26

Functional classification
KEGG Orthology (KO) > Brite Hierarchies > Protein families: genetic information processing > Mitochondrial biogenesis
Mitochondrial biogenesis > Mitochondrial protein import machinery > Inner mambrane > MICOS complex (yeast)

Genes in model organisms
Saccharomyces cerevisiae (budding yeast): MIC26
Schizosaccharomyces pombe (fission yeast): mic26

References
von der Malsburg K et al. Dual role of mitofilin in mitochondrial membrane organization and protein biogenesis. Dev Cell 21:694-707 (2011) doi:10.1016/j.devcel.2011.08.026
